# CHRNA7
Organism: Homo sapiens

Complexes listed under this subunit:
nAChR_a7_complex: CHRNA7 x5 [CellPhoneDB, ComplexPortal, PDB; PMID 25460185, 36821490, 25002271, 19481063, 14755292, 10627589, 35145092, 19126755; PDB:8c9x, PDB:8f4v, PDB:8ut1, PDB:8ce4, PDB:8v88, PDB:8uzj, PDB:8v82, PDB:8p1h]